Pathway figure: Glucose metabolism can be restored in glucose metabolism deficiency E
Paper: Coordinating Calvin
Cycle and Glycolysis in Escherichia coli
. Yu-Jen Lin, et al. ACS Synth Biol. 2026 Mar 26;15(4). PMC13097247, F1

Caption: (A) Glucose metabolism can be restored in glucose metabolism deficiency E. coli by Rubisco-based engineered pathway, where the main metabolites are pyruvate, ethanol, acetate, and formate. Abbreviations: [GLC], glucose; [G6P], glucose 6-phosphate; [F6P], fructose 6-phosphate; [FBP], fructose 1,6-bisphosphate; [G3P], glyceraldehyde 3-phosphate; [DHAP], dihydroxyacetone phosphate; [1,3-BPG], 1,3-bisphosphoglycerate; [3 PG], 3-phosphoglycerate; [2 PG], 2-phosphoglycerate; [PEP], phosphoenolpyruvate; [OAA], oxaloacetate; [X5P], xylulose 5-phosphate; [E4P], erythrose 4-phosphate; [S7P], sedoheptulose 7-phosphate; [R5P], ribose 5-phosphate; [Ru5P], ribulose 5-phosphate; [RuBP], ribulose-1,5-bisphosphate. (B) Schematic diagram of the genetic circuits
